CEBPZ: innate immunity interactions
Curated in InnateDB. Organism: Homo sapiens.

EED physically associates with CEBPZ (physical association). anti bait coimmunoprecipitation, epithelial cell, prostate gland, PMID 24457600
RNF2 (RING1B) physically associates with CEBPZ (physical association). anti bait coimmunoprecipitation, epithelial cell, prostate gland, PMID 24457600